Carnitine shuttle in Cricetulus griseus
Subsystem of iCHOv1_DG44, a genome-scale metabolic model of Cricetulus griseus. It holds 83 reactions and 6 genes.
The model file names no subsystems; reactions are grouped by the subsystem or pathway that their identifiers have in BiGG, VMH, KEGG or MetaCyc, so a group may be only a fragment of its pathway.

1. Carnitine O acetyltransferase (CSNATr), EC 2.3.1.7
   Acetyl-CoA + L-Carnitine ⇌ O Acetylcarnitine + CoA  (cytosol)
   Genes: Crat

2. Carnitine fatty-acyl transferase (HPDCACRNCPT1)
   L-Carnitine + Heptadecanoyl coa ⇌ CoA + Heptadecanoyl carnitine  (cytosol)
   Genes: Cpt1c or Cpt1b or Cpt1a

3. Heptadecanoate transport into the mitochondria (HPDCACRNt)
   Heptadecanoyl carnitine [cytosol] → Heptadecanoyl carnitine [mitochondria]
   Genes: Slc25a20

4. Heptadecanoate transport into the mitochondria (HPDCACRNCPT2)
   CoA + Heptadecanoyl carnitine → L-Carnitine + Heptadecanoyl coa  (mitochondria)
   Genes: Cpt2

5. Carnitine O-palmitoyltransferase (LNLCCPT1)
   L-Carnitine + Linoleic coenzyme A ⇌ CoA + Linoleyl carnitine  (cytosol)
   Genes: Cpt1c or Cpt1b or Cpt1a

6. Transport into the mitochondria (carnitine) (LNLCCRNt)
   Linoleyl carnitine [cytosol] → Linoleyl carnitine [mitochondria]
   Genes: Slc25a20

7. Carnitine transferase (LNLCCPT2)
   CoA + Linoleyl carnitine → L-Carnitine + Linoleic coenzyme A  (mitochondria)
   Genes: Cpt2

8. Carnitine O-palmitoyltransferase (ADRNCPT1)
   Adrenyl coenzyme A + L-Carnitine ⇌ Adrenyl carnitine + CoA  (cytosol)
   Genes: Cpt1c or Cpt1b or Cpt1a

9. Transport into the mitochondria (carnitine) (ADRNCRNt)
   Adrenyl carnitine [cytosol] → Adrenyl carnitine [mitochondria]
   Genes: Slc25a20

10. Carnitine transferase (ADRNCPT2)
   Adrenyl carnitine + CoA → Adrenyl coenzyme A + L-Carnitine  (mitochondria)
   Genes: Cpt2

11. Carnitine O-palmitoyltransferase (LNLNCACPT1)
   L-Carnitine + Alpha-Linolenoyl-CoA ⇌ CoA + Alpha-linolenyl carnitine  (cytosol)
   Genes: Cpt1c or Cpt1b or Cpt1a

12. Transport into the mitochondria (carnitine) (LNLNCACRNt)
   Alpha-linolenyl carnitine [cytosol] → Alpha-linolenyl carnitine [mitochondria]
   Genes: Slc25a20

13. Carnitine transferase (LNLNCACPT2)
   CoA + Alpha-linolenyl carnitine → L-Carnitine + Alpha-Linolenoyl-CoA  (mitochondria)
   Genes: Cpt2

14. Carnitine O-palmitoyltransferase (LNLNCGCPT1)
   L-Carnitine + Gamma-linolenoyl-CoA ⇌ CoA + Gamma-linolenyl carnitine  (cytosol)
   Genes: Cpt1c or Cpt1b or Cpt1a

15. Transport into the mitochondria (carnitine) (LNLNCGCRNt)
   Gamma-linolenyl carnitine [cytosol] → Gamma-linolenyl carnitine [mitochondria]
   Genes: Slc25a20

16. Carnitine transferase (LNLNCGCPT2)
   CoA + Gamma-linolenyl carnitine → L-Carnitine + Gamma-linolenoyl-CoA  (mitochondria)
   Genes: Cpt2

17. Carnitine fatty-acyl transferase (PTDCACRNCPT1)
   L-Carnitine + Pentadecanoyl Coenzyme A ⇌ CoA + Pendtadenoyl carnitine  (cytosol)
   Genes: Cpt1c or Cpt1b or Cpt1a

18. Pentadecanoate transport into the mitochondria (PTDCACRNt)
   Pendtadenoyl carnitine [cytosol] → Pendtadenoyl carnitine [mitochondria]
   Genes: Slc25a20

19. Pentadecanoate transport into the mitochondria (PTDCACRNCPT2)
   CoA + Pendtadenoyl carnitine → L-Carnitine + Pentadecanoyl Coenzyme A  (mitochondria)
   Genes: Cpt2

20. Carnitine transferase (ARACHCPT1)
   Arachidyl coenzyme A + L-Carnitine ⇌ Arachidyl carnitine + CoA  (cytosol)
   Genes: Cpt1c or Cpt1b or Cpt1a

21. Transport into the mitochondria (carnitine) (ARACHCRNt)
   Arachidyl carnitine [cytosol] → Arachidyl carnitine [mitochondria]
   Genes: Slc25a20

22. Carnitine transferase (ARACHCPT2)
   Arachidyl carnitine + CoA → Arachidyl coenzyme A + L-Carnitine  (mitochondria)
   Genes: Cpt2

23. Carnitine C20:4 transferase (C204CPT1)
   C20:4-CoA + L-Carnitine ⇌ C20:4 carnitine + CoA  (cytosol)
   Genes: Cpt1c or Cpt1b or Cpt1a

24. Arachidonic acid transport into the mitochondria (C204CRNt)
   C20:4 carnitine [cytosol] → C20:4 carnitine [mitochondria]
   Genes: Slc25a20

25. Arachidonic acid transport into the mitochondria (C204CPT2)
   C20:4 carnitine + CoA → C20:4-CoA + L-Carnitine  (mitochondria)
   Genes: Cpt2

26. Carnitine O-palmitoyltransferase (DCSPTN1CPT1)
   L-Carnitine + Docosa-4,7,10,13,16-pentaenoyl coenzyme A ⇌ CoA + Docosa-4,7,10,13,16-pentaenoyl carnitine  (cytosol)
   Genes: Cpt1c or Cpt1b or Cpt1a

27. Transport into the mitochondria (carnitine) (DCSPTN1CRNt)
   Docosa-4,7,10,13,16-pentaenoyl carnitine [cytosol] → Docosa-4,7,10,13,16-pentaenoyl carnitine [mitochondria]
   Genes: Slc25a20

28. Carnitine transferase (DCSPTN1CPT2)
   CoA + Docosa-4,7,10,13,16-pentaenoyl carnitine → L-Carnitine + Docosa-4,7,10,13,16-pentaenoyl coenzyme A  (mitochondria)
   Genes: Cpt2

29. Carnitine fatty-acyl transferase (RTOTAL2CRNCPT1)
   Rtotal2coa c + L-Carnitine ⇌ Rtotal2crn c + CoA  (cytosol)
   Genes: Cpt1c or Cpt1b or Cpt1a

30. R group transport into the mitochondria (RTOTAL2CRNt)
   Rtotal2crn c [cytosol] → Rtotal2crn c [mitochondria]
   Genes: Slc25a20

31. R group transport into the mitochondria (RTOTAL2CRNCPT2)
   Rtotal2crn c + CoA → Rtotal2coa c + L-Carnitine  (mitochondria)
   Genes: Cpt2

32. Carnitine O-palmitoyltransferase (DLNLCGCPT1)
   L-Carnitine + Dihomo-gamma-linolenyl coenzyme A ⇌ CoA + Dihomo-gamma-linolenyl carnitine  (cytosol)
   Genes: Cpt1c or Cpt1b or Cpt1a

33. Transport into the mitochondria (carnitine) (DLNLCGCRNt)
   Dihomo-gamma-linolenyl carnitine [cytosol] → Dihomo-gamma-linolenyl carnitine [mitochondria]
   Genes: Slc25a20

34. Carnitine transferase (DLNLCGCPT2)
   CoA + Dihomo-gamma-linolenyl carnitine → L-Carnitine + Dihomo-gamma-linolenyl coenzyme A  (mitochondria)
   Genes: Cpt2

35. Carnitine fatty-acyl transferase (RTOTAL3CRNCPT1)
   Rtotal3coa c + L-Carnitine ⇌ Rtotal3crn c + CoA  (cytosol)
   Genes: Cpt1c or Cpt1b or Cpt1a

36. R group transport into the mitochondria (RTOTAL3CRNt)
   Rtotal3crn c [cytosol] → Rtotal3crn c [mitochondria]
   Genes: Slc25a20

37. R group transport into the mitochondria (RTOTAL3CRNCPT2)
   Rtotal3crn c + CoA → Rtotal3coa c + L-Carnitine  (mitochondria)
   Genes: Cpt2

38. Carnitine O-palmitoyltransferase (EICOSTETCPT1)
   L-Carnitine + Eicosatetranoyl coenzyme A ⇌ CoA + Eicosatetranoyl carnitine  (cytosol)
   Genes: Cpt1c or Cpt1b or Cpt1a

39. Transport into the mitochondria (carnitine) (EICOSTETCRNt)
   Eicosatetranoyl carnitine [cytosol] → Eicosatetranoyl carnitine [mitochondria]
   Genes: Slc25a20

40. Carnitine transferase (EICOSTETCPT2)
   CoA + Eicosatetranoyl carnitine → L-Carnitine + Eicosatetranoyl coenzyme A  (mitochondria)
   Genes: Cpt2

41. Carnitine O-palmitoyltransferase (STRDNCCPT1)
   L-Carnitine + Stearidonyl coenzyme A ⇌ CoA + Stearidonyl carnitine  (cytosol)
   Genes: Cpt1c or Cpt1b or Cpt1a

42. Transport into the mitochondria (carnitine) (STRDNCCRNt)
   Stearidonyl carnitine [cytosol] → Stearidonyl carnitine [mitochondria]
   Genes: Slc25a20

43. Carnitine transferase (STRDNCCPT2)
   CoA + Stearidonyl carnitine → L-Carnitine + Stearidonyl coenzyme A  (mitochondria)
   Genes: Cpt2

44. Carnitine O-aceyltransferase, peroxisomal (CSNAT3x)
   L-Carnitine + Propanoyl-CoA ⇌ CoA + Propionyl-carnitine  (peroxisome/glyoxysome)
   Genes: Crat

45. Transport into the cytosol from peroxisome (carnitine) (PCRNtc)
   Propionyl-carnitine [peroxisome/glyoxysome] → Propionyl-carnitine [cytosol]

46. Transport into the mitochondria from cytosol (carnitine) (PCRNtm)
   Propionyl-carnitine [cytosol] → Propionyl-carnitine [mitochondria]
   Genes: Slc25a20

47. Carnitine O-aceyltransferase, mitochondrial (CSNAT2m)
   CoA + Propionyl-carnitine → L-Carnitine + Propanoyl-CoA  (mitochondria)
   Genes: Crat

48. Carnitine O-palmitoyltransferase (ELAIDCPT1)
   L-Carnitine + Trans-Octadec-2-enoyl-CoA ⇌ CoA + Elaidic carnitine  (cytosol)
   Genes: Cpt1b or Cpt1a or Cpt1c

49. Transport into the mitochondria (carnitine) (ELAIDCRNt)
   Elaidic carnitine [cytosol] → Elaidic carnitine [mitochondria]
   Genes: Slc25a20

50. Carnitine transferase (ELAIDCPT2)
   CoA + Elaidic carnitine → L-Carnitine + Trans-Octadec-2-enoyl-CoA  (mitochondria)
   Genes: Cpt2

51. Carnitine O-palmitoyltransferase (C160CPT1), EC 2.3.1.21
   L-Carnitine + Palmitoyl-CoA (n-C16:0CoA) ⇌ CoA + L-Palmitoylcarnitine  (cytosol)
   Genes: Cpt1b or Cpt1a or Cpt1c

52. C160 transport into the mitochondria (C160CRNt)
   L-Palmitoylcarnitine [cytosol] → L-Palmitoylcarnitine [mitochondria]
   Genes: Slc25a20

53. C160 transport into the mitochondria (C160CPT2), EC 2.3.1.21
   CoA + L-Palmitoylcarnitine → L-Carnitine + Palmitoyl-CoA (n-C16:0CoA)  (mitochondria)
   Genes: Cpt2

54. Carnitine O-palmitoyltransferase (C161CPT1)
   L-Carnitine + Hexadecenoyl-CoA (n-C16:1CoA) ⇌ CoA + Hexadecenoyl carnitine  (cytosol)
   Genes: Cpt1b or Cpt1a or Cpt1c

55. C161 transport into the mitochondria (C161CRNt)
   Hexadecenoyl carnitine [cytosol] → Hexadecenoyl carnitine [mitochondria]
   Genes: Slc25a20

56. C161 transport into the mitochondria (C161CPT2)
   CoA + Hexadecenoyl carnitine → L-Carnitine + Hexadecenoyl-CoA (n-C16:1CoA)  (mitochondria)
   Genes: Cpt2

57. Carnitine O-palmitoyltransferase (C161CPT12)
   L-Carnitine + Trans-Hexadec-2-enoyl-CoA ⇌ CoA + Trans-Hexadec-2-enoyl carnitine  (cytosol)
   Genes: Cpt1b or Cpt1a or Cpt1c

58. C161 transport into the mitochondria (C161CRN2t)
   Trans-Hexadec-2-enoyl carnitine [cytosol] → Trans-Hexadec-2-enoyl carnitine [mitochondria]
   Genes: Slc25a20

59. C161 transport into the mitochondria (C161CPT22)
   CoA + Trans-Hexadec-2-enoyl carnitine → L-Carnitine + Trans-Hexadec-2-enoyl-CoA  (mitochondria)
   Genes: Cpt2

60. Carnitine O-stearoyl transferase (C180CPT1)
   L-Carnitine + Stearoyl-CoA (n-C18:0CoA) ⇌ CoA + Stearoylcarnitine  (cytosol)
   Genes: Cpt1c or Cpt1a or Cpt1b

61. C180 transport into the mitochondria (C180CRNt)
   Stearoylcarnitine [cytosol] → Stearoylcarnitine [mitochondria]
   Genes: Slc25a20

62. Carnitine O-stearoyl transferase (C180CPT2)
   CoA + Stearoylcarnitine → L-Carnitine + Stearoyl-CoA (n-C18:0CoA)  (mitochondria)
   Genes: Cpt2

63. Carnitine C22:6 transferase (C226CPT1)
   Cervonyl coenzyme A + L-Carnitine ⇌ Cervonyl carnitine + CoA  (cytosol)
   Genes: Cpt1a or Cpt1b or Cpt1c

64. C226 transport into the mitochondria (C226CRNt)
   Cervonyl carnitine [cytosol] → Cervonyl carnitine [mitochondria]
   Genes: Slc25a20

65. C226 transport into the mitochondria (C226CPT2)
   Cervonyl carnitine + CoA → Cervonyl coenzyme A + L-Carnitine  (mitochondria)
   Genes: Cpt2

66. Carnitine O-palmitoyltransferase (LNELDCCPT1)
   L-Carnitine + Linoelaidyl coenzyme A ⇌ CoA + Linoelaidyl carnitine  (cytosol)
   Genes: Cpt1b or Cpt1a or Cpt1c

67. Transport into the mitochondria (carnitine) (LNELDCCRNt)
   Linoelaidyl carnitine [cytosol] → Linoelaidyl carnitine [mitochondria]
   Genes: Slc25a20

68. Carnitine transferase (LNELDCCPT2)
   CoA + Linoelaidyl carnitine → L-Carnitine + Linoelaidyl coenzyme A  (mitochondria)
   Genes: Cpt2

69. Carnitine O-palmitoyltransferase (TMNDNCCPT1)
   L-Carnitine + Timnodonyl coenzyme A ⇌ CoA + Timnodonyl carnitine  (cytosol)
   Genes: Cpt1b or Cpt1a or Cpt1c

70. Transport into the mitochondria (carnitine) (TMNDNCCRNt)
   Timnodonyl carnitine [cytosol] → Timnodonyl carnitine [mitochondria]
   Genes: Slc25a20

71. Carnitine transferase (TMNDNCCPT2)
   CoA + Timnodonyl carnitine → L-Carnitine + Timnodonyl coenzyme A  (mitochondria)
   Genes: Cpt2

72. Carnitine O-palmitoyltransferase (TTDCPT1)
   L-Carnitine + Tetradecanoyl-CoA (n-C14:0CoA) ⇌ CoA + Tetradecanoyl carnitine  (cytosol)
   Genes: Cpt1a or Cpt1c or Cpt1b

73. Transport into the mitochondria (carnitine) (TTDCRNt)
   Tetradecanoyl carnitine [cytosol] → Tetradecanoyl carnitine [mitochondria]
   Genes: Slc25a20

74. Carnitine transferase (TTDCPT2)
   CoA + Tetradecanoyl carnitine → L-Carnitine + Tetradecanoyl-CoA (n-C14:0CoA)  (mitochondria)
   Genes: Cpt2

75. Carnitine octadecenoyl transferase (C181CPT1)
   L-Carnitine + Octadecenoyl-CoA (n-C18:1CoA) ⇌ CoA + Octadecenoyl carnitine  (cytosol)
   Genes: Cpt1c or Cpt1b or Cpt1a

76. C181 transport into the mitochondria (C181CRNt)
   Octadecenoyl carnitine [cytosol] → Octadecenoyl carnitine [mitochondria]
   Genes: Slc25a20

77. Carnitine octadecenoyl transferase (C181CPT2)
   CoA + Octadecenoyl carnitine → L-Carnitine + Octadecenoyl-CoA (n-C18:1CoA)  (mitochondria)
   Genes: Cpt2

78. Carnitine fatty-acyl transferase (RTOTALCRNCPT1)
   Rtotalcoa c + L-Carnitine ⇌ Rtotalcrn c + CoA  (cytosol)
   Genes: Cpt1b or Cpt1c or Cpt1a

79. R group transport into the mitochondria (RTOTALCRNt)
   Rtotalcrn c [cytosol] → Rtotalcrn c [mitochondria]
   Genes: Slc25a20

80. R group transport into the mitochondria (RTOTALCRNCPT2)
   Rtotalcrn c + CoA → Rtotalcoa c + L-Carnitine  (mitochondria)
   Genes: Cpt2

81. DMNONCOACRNCPT1
   L-Carnitine + 4,8 dimethylnonanoyl-CoA ⇌ CoA + 4,8 dimethylnonanoyl carnitine  (cytosol)

82. C8:0 acylcarnitine transport to mitochondria (C8CRNt)
   Octanoyl carnitine [cytosol] → Octanoyl carnitine [mitochondria]
   Genes: Slc25a20

83. Malonyl carnitine transport into mitochondria (MALCRNt)
   Malonyl-Carnitin [cytosol] → Malonyl-Carnitin [mitochondria]
   Genes: Slc25a20